Complex: I(KACh) inward rectifier potassium channel complex
Organism: Homo sapiens
Complex Portal accession: CPX-3278
Also called: muscarinic potassium channel complex; GIRK1-GIRK4 G protein-coupled atrial inward rectifier potassium channel complex; Kir3.1-Kir3.4 G protein-coupled atrial inward rectifier potassium channel complex

The GIRK1-GIRK4, or I(KACh) potassium channel is a member of the G protein-coupled inward rectifier potassium channels. Inward rectifier potassium channels are characterized by a greater tendency to allow potassium to flow into the cell rather than out of it. I(KACh) is expressed in cardiac muscle, specifically the sinoatrial node and atria. Regulation of I(KACh) via G protein-coupled receptor signaling underlies the control of heart rate. I(KACh) channel couples to the muscarinic M2 and adenosine A1 receptors. Binding of acetylcholine or adenosine to its respective receptor activates I(KACh), which plays a crucial role in regulating the heartbeat.

Properties: The GIRK1-GIRK4, or I(KACh) channel complex is formed by the coassembly of GIRK1 subunits and GIRK4 subunits in what is most likely a heterotetramer with a 1:1 ratio. However, other heteromultimers are also possible. Probably, it has a typical GIRK channel complex structure, consisting of domains which span the plasma membrane to form a K+ selective pore region, through which K+ flow. Both the N- and C-termini of GIRK channels are located in the cytoplasm. These domains are believed to directly interact with the beta/gamma complex of the G-protein, leading to the activation of I(KACh).

Gene Ontology: G-protein activated inward rectifier potassium channel activity (GO:0015467); I(KACh) inward rectifier potassium channel complex (GO:1990566); potassium ion transmembrane transport (GO:0071805)

Components:
KCNJ5 (G protein-activated inward rectifier potassium channel 4, UniProt P48544)
KCNJ3 (G protein-activated inward rectifier potassium channel 1, UniProt P48549)

Ligands: G-protein beta/gamma-subunit complex GO:0031680; K+ (CHEBI:29103)
Disease: Long QT syndrome 13 (LQT13) [HP:0001657]: A heart disorder characterized by a prolonged QT interval on the ECG and polymorphic ventricular arhythmias. The QT interval represents electrical depolarization and repolarization of the left and right ventricles. They cause syncope and sudden death in response to exercise or emotional stress, and can present with a sentinel event of sudden cardiac death in infancy.; Familial hyperaldosteronism 3 (FH3) [MONDO:0013359]: A form of hyperaldosteronism characterized by hypertension secondary to massive adrenal mineralocorticoid production. Like patients with familial hyperaldosteronism type 1 (glucocorticoid-remediable aldosteronism), patients with FH3 present with childhood hypertension, elevated aldosteronism levels, and high levels of the hybrid steroids 18-oxocortisol and 18-hydroxycortisol.
ChEMBL targets: CHEMBL3038488
Evidence: biological system reconstruction evidence based on orthology evidence used in manual assertion (ECO:0005544)
References: PMID 19703462, PMID 9765280, PMID 9478984